gamma-Aminobutyric acid
Organism: Homo sapiens

Receptors in cell-cell communication lists:
- GABBR1 (Gamma-aminobutyric acid type B receptor subunit 1): listed by MEBOCOST, MetaLinksDB; metabolite receptor; metabolite activation; metabolite binding; score 973; PMID 17266109, 22253714, 26298628
- GABBR2 (Gamma-aminobutyric acid type B receptor subunit 2): listed by MEBOCOST, MetaLinksDB; metabolite receptor; metabolite activation; metabolite binding; score 996; PMID 30610899
- GABRA1 (Gamma-aminobutyric acid receptor subunit alpha-1): listed by MEBOCOST, MetaLinksDB; metabolite receptor; metabolite activation; score 995; PMID 30891080
- GABRA2 (Gamma-aminobutyric acid receptor subunit alpha-2): listed by MEBOCOST, MetaLinksDB; metabolite receptor; metabolite activation; score 986
- GABRA3 (Gamma-aminobutyric acid receptor subunit alpha-3): listed by MEBOCOST, MetaLinksDB; metabolite receptor; metabolite activation
- GABRA4 (Gamma-aminobutyric acid receptor subunit alpha-4): listed by MEBOCOST, MetaLinksDB; metabolite receptor; metabolite activation; score 972; PMID 33594062
- GABRA5 (Gamma-aminobutyric acid receptor subunit alpha-5): listed by MEBOCOST, MetaLinksDB; metabolite receptor; metabolite activation; score 981
- GABRA6 (Gamma-aminobutyric acid receptor subunit alpha-6): listed by MEBOCOST, MetaLinksDB; metabolite receptor; metabolite activation; score 971
- GABRB1 (Gamma-aminobutyric acid receptor subunit beta-1): listed by MEBOCOST, MetaLinksDB; metabolite receptor; metabolite activation; score 983
- GABRB2 (Gamma-aminobutyric acid receptor subunit beta-2): listed by MEBOCOST, MetaLinksDB; metabolite receptor; metabolite activation; score 980; PMID 33594062
- GABRB3 (Gamma-aminobutyric acid receptor subunit beta-3): listed by MEBOCOST, MetaLinksDB; metabolite receptor; metabolite activation; score 975
- GABRG1 (Gamma-aminobutyric acid receptor subunit gamma-1): listed by MEBOCOST, MetaLinksDB; metabolite receptor; metabolite activation; score 958
- GABRG2 (Gamma-aminobutyric acid receptor subunit gamma-2): listed by MEBOCOST, MetaLinksDB; metabolite receptor; metabolite activation; score 981; PMID 22253714, 27367160, 30695556
- GABRG3 (Gamma-aminobutyric acid receptor subunit gamma-3): listed by MEBOCOST, MetaLinksDB; metabolite receptor; metabolite activation
- GABRD (Gamma-aminobutyric acid receptor subunit delta): listed by MetaLinksDB; metabolite activation; score 952
- GABRE (Gamma-aminobutyric acid receptor subunit epsilon): listed by MetaLinksDB; metabolite activation; score 961
- GABRP (Gamma-aminobutyric acid receptor subunit pi): listed by MetaLinksDB; metabolite activation; score 951
- GABRQ (Gamma-aminobutyric acid receptor subunit theta): listed by MetaLinksDB; metabolite activation
- GABRR1 (Gamma-aminobutyric acid receptor subunit rho-1): listed by MetaLinksDB; metabolite activation; score 971
- GABRR2 (Gamma-aminobutyric acid receptor subunit rho-2): listed by MetaLinksDB; metabolite activation; score 973
- GABRR3 (Gamma-aminobutyric acid receptor subunit rho-3): listed by MetaLinksDB; metabolite activation
- ITGA4 (Integrin alpha-4): listed by MetaLinksDB; metabolite binding; score 800
- KCTD12 (BTB/POZ domain-containing protein KCTD12): listed by MEBOCOST; metabolite channel
- KCTD16 (BTB/POZ domain-containing protein KCTD16): listed by MEBOCOST; metabolite channel
- KCTD8 (BTB/POZ domain-containing protein KCTD8): listed by MEBOCOST; metabolite channel
- RXFP4 (Relaxin-3 receptor 2): listed by MetaLinksDB; metabolite binding; score 900
- SLC6A1 (Sodium- and chloride-dependent GABA transporter 1): listed by MEBOCOST; metabolite transporter
- SLC6A11 (Sodium- and chloride-dependent GABA transporter 3): listed by MEBOCOST; metabolite transporter
- SLC6A12 (Sodium- and chloride-dependent betaine transporter): listed by MEBOCOST; metabolite transporter
- SLC6A13 (Sodium- and chloride-dependent GABA transporter 2): listed by MEBOCOST; metabolite transporter
- SLC6A6 (Sodium- and chloride-dependent taurine transporter): listed by MEBOCOST; metabolite transporter
- SLC6A8 (Sodium- and chloride-dependent creatine transporter 1): listed by MEBOCOST; metabolite transporter